alpha-isocomene synthase
EC 4.2.3.136
Class: Lyases > Carbon-oxygen lyases > Acting on phosphates
Systematic name: (2E,6E)-farnesyl-diphosphate diphosphate-lyase (cyclizing, (-)-alpha-isocomene-forming)
Also called: MrTPS2

[Reaction]
  (2E,6E)-farnesyl diphosphate = (-)-alpha-isocomene + diphosphate

[Reactions in KEGG]
  trans,trans-Farnesyl diphosphate <=> (-)-alpha-Isocomene + Diphosphate (R10272)

[Substrates]
  (2E,6E)-farnesyl diphosphate

[Products]
  (-)-alpha-isocomene; diphosphate

[Comment]
  Isolated from the roots of the plant Matricaria chamomilla var. recutita (chamomile). The enzyme also produced traces of five other sesquiterpenoids.

[Orthologs]
  alpha-isocomene synthase (TPS2, K21983)

[History]
  EC 4.2.3.136 created 2012

[References]
  Irmisch S et al. The organ-specific expression of terpene synthase genes contributes to the terpene hydrocarbon composition of chamomile essential oils. BMC Plant Biol 12:84 (2012) PMID:22682202
